(2alpha,3alpha,14alpha)-2,3-dihydroxy-14-methyl-13-vinylpodocarp-12-en-11-one (cpd33450) in ModelSEED biochemistry

formula C20H30O3, charge 0, mass 318.455; SMILES C=CC1=CC(=O)[C@@H]2C(CC[C@@H]3C(C)(C)[C@H](O)[C@H](O)C[C@@]23C)[C@@H]1C; InChIKey ZFELGQUOUOELBZ-JNLXGNGJSA-N

Synonyms: 2,3alpha-diol-11-oxo-ent-cassa-12,15-diene; ent-2beta,3beta-dihydroxy-cassa-12,15-diene-11-one; ent-cassa-12,15-diene-2beta,3beta-diol-11-one

MetaCyc CPD-16676

Formed in:
- O2 + Reduced flavin + (3alpha,14alpha)-3-hydroxy-14-methyl-13-vinylpodocarp-12-en-11-one <=> H2O + H+ + Flavin + (2alpha,3alpha,14alpha)-2,3-dihydroxy-14-methyl-13-vinylpodocarp-12-en-11-one (rxn41733)
- O2 + Reduced flavin + ent-3beta-hydroxycassa-12,15-dien-2-one <=> H2O + H+ + Flavin + (2alpha,3alpha,14alpha)-2,3-dihydroxy-14-methyl-13-vinylpodocarp-12-en-11-one (rxn46939)